Organism: Macrovipera lebetinus
EC: 3.4.21.95
Specific function: Venom serine protease that converts factor V (F5) to the active form Va in the presence of calcium ions and phospholipids. It cleaves the Arg(1545)-Ser(1546) linkage in the human factor V molecule. Has hydrolytic activities against BAEE (1.2 U/mg), TAME, and Pro-Phe-Arg-MCA (4.9 U/mg). Shows coagulant activity.
Domains: Trypsin (PF00089)

Associated metabolites
Bz-Arg-OEt; Pro-phe-arg-mca; Tame

Gene Ontology
Cellular component: extracellular region
Molecular function: toxin activity; serine-type endopeptidase activity

References
PMID 10462474, PMID 9920400, PMID 16807918, PMID 11910177

Protein: Factor V activator (UniProt Q9PT41, HMDBP12688); also called FVA, VLFVA, Lebetina viper venom FV activator, Snake venom serine protease, LVV-V, SVSP